Organisms with evidence: Streptomyces triostinicus, Streptomyces echinatus, Streptomyces lasalocidi
Source: MetaCyc
The source copy stores no step order; order and directions below are inferred from shared metabolites.

Steps:
1. 4 S-adenosyl-L-methionine + 2 quinoxaline-2-carboxyl-D-seryl-L-alanyl-[non-ribosomal peptide synthase] + 2 L-cysteine + 2 L-valine + 4 ATP => triostin A dithiol + 2 non-ribosomal peptide synthase + 4 AMP + 4 diphosphate + 8 H+ + 4 S-adenosyl-L-homocysteine (EC 6.3.2.-)
   enzyme: triostin A dithiol synthase [Streptomyces triostinicus], encoded by trsI (B7X8D6)
   follows step 2
2. a quinoxaline-2-carboxyl-[aryl-carrier protein] + L-serine + L-alanine + a non-ribosomal peptide synthase + 2 ATP => a quinoxaline-2-carboxyl-D-seryl-L-alanyl-[non-ribosomal peptide synthase] + an aryl-carrier protein + 2 AMP + 2 diphosphate + 2 H+ (EC 6.3.2.-)
   enzyme: quinoxaline-2-carboxyl-D-seryl-L-alanine synthase [Streptomyces triostinicus], encoded by trsJ (B7X8D7)
   follows step 4
3. quinoxaline-2-carboxylate + ATP + H+ => quinoxaline-2-carboxyl adenylate + diphosphate (EC 2.7.7.-)
   enzyme: quinoxaline-2-carboxylate adenylase [Streptomyces triostinicus], encoded by trsA (P80436)
4. quinoxaline-2-carboxyl adenylate + an aryl-carrier protein => a quinoxaline-2-carboxyl-[aryl-carrier protein] + AMP + H+ (EC 2.3.1.-)
   enzyme: acyl-carrier protein [Streptomyces echinatus], encoded by fabC (Q5PT43)
   follows step 2
5. triostin A dithiol + oxygen => triostin A + hydrogen peroxide (EC 1.8.3.-)
   enzyme: triostin A dithiol oxidase [Streptomyces lasaliensis], encoded by ecm17 (Q0X0A8); cofactors: FAD
   follows step 1
6. S-adenosyl-L-methionine + triostin A => S-adenosyl-L-homocysteine + echinomycin + H+ (EC 2.1.1.-)
   enzyme: echinomycin synthase [Streptomyces lasaliensis], encoded by ecm18 (Q0X0A7)

Genes (6): trsI, trsJ, trsA, fabC, ecm17, ecm18

This is the pathway echinomycin and triostin A biosynthesis

Identifier: PWY-7735
Pathway class: Antibiotic Biosynthesis
Expected taxonomic range: Actinobacteria
